Candidate Homo sapiens genes, from OCR of the figure and alias matching: JAK2, TAB1, SOCS1, STAT3, STAT1

Caption: Summary and model for the potential function of the chIL-34 signaling pathway.
Paper: Interleukin-34 Regulates Th1 and Th17 Cytokine Production by Activating Multiple Signaling Pathways through CSF-1R in Chicken Cell Lines. Anh Duc Truong, et al. Int J Mol Sci. 2018 Jun;19(6):1665. PMC6032434, Figure 6
Pathway figure: Summary and model for the potential function of the chIL-34 signaling pathway
